RHEA:81027: 4-hydroxy-3,5-dimethoxyphenethylamine + S-adenosyl-L-methionine = N-methyl-4-hydroxy-3,5-dimethoxyphenethylamine + S-adenosyl-L-homocysteine + H(+)

Participants:
- 4-hydroxy-3,5-dimethoxyphenethylamine [4-hydroxy-3,5-dimethoxyphenethylaminium]: CHEBI:231768; formula C10H16NO3, charge 1; SMILES COc1cc(CC[NH3+])cc(OC)c1O
- S-adenosyl-L-methionine [S-adenosyl-L-methionine zwitterion]: CHEBI:59789; formula C15H23N6O5S, charge 1; SMILES C[S+](CC[C@H]([NH3+])C(=O)[O-])C[C@H]1O[C@@H](n2cnc3c(N)ncnc32)[C@H](O)[C@@H]1O
- N-methyl-4-hydroxy-3,5-dimethoxyphenethylamine [N-methyl-4-hydroxy-3,5-dimethoxyphenethylaminium]: CHEBI:231777; formula C11H18NO3, charge 1; SMILES C[NH2+]CCc1cc(OC)c(O)c(OC)c1
- S-adenosyl-L-homocysteine [S-adenosyl-L-homocysteine zwitterion]: CHEBI:57856; formula C14H20N6O5S, charge 0; SMILES Nc1ncnc2c1ncn2[C@@H]1O[C@H](CSCC[C@H]([NH3+])C(=O)[O-])[C@@H](O)[C@H]1O
- H(+) [hydron]: CHEBI:15378; formula H, charge 1; SMILES [H+]
Reaction SMILES (left to right): COC1=CC(CC[NH3+])=CC(OC)=C1O.C[S+](CC[C@H]([NH3+])C(=O)[O-])C[C@H]1O[C@@H](N2C=NC3=C2N=CN=C3N)[C@H](O)[C@@H]1O>>C[NH2+]CCC1=CC(OC)=C(O)C(OC)=C1.NC1=NC=NC2=C1N=CN2[C@@H]1O[C@H](CSCC[C@H]([NH3+])C(=O)[O-])[C@@H](O)[C@H]1O.[H+]
Status: approved, chemically balanced.

Enzymes curated in Swiss-Prot (2 proteins, 1 organisms):
- Lophophora williamsii (Peyote) (Echinocactus williamsii): NMT, N-methyltransferase (A0AA51VIL5; physiological direction left-to-right; experimental; PMID:37675639); NMT1, Tyramine N-methyltransferase 1 (A0AA51VIL7; physiological direction left-to-right; experimental; PMID:37675639, PMID:38835170)

Literature: PMID:37675639, PMID:38835170
